# DUSP10 (dual specificity phosphatase 10)

Organism: Homo sapiens
Source: DEPOD

Protein substrates and sites (3):
- MAPK14 (mitogen-activated protein kinase 14): (in vitro and in vivo); PMID 10391943, 10597297
- MAPK8 (mitogen-activated protein kinase 8): (in vitro and in vivo); PMID 10391943, 10597297
- MAPK9 (mitogen-activated protein kinase 9): (in vivo); PMID 10597297
